Examples of life science networks
Construction, comparison and evolution of networks in life sciences and other disciplines. Deisy Morselli Gysi, et al. J R Soc Interface. 2020 May;17(166):20190610. PMC7276545, F2

Examples of life science networks. (a) Protein–protein interaction networks. Transient interactions occur in signalling pathways. Shown is the RAS signalling pathway, which is initiated by a tyrosine kinase located in the cell membrane. Each protein of the pathway activates the next one and eventually causes particular reactions in the cell; each cascade can lead to a different outcome such as cell survival, apoptosis or membrane trafficking. (b) Metabolic networks. They represent a series of biochemical reactions within cells. Shown is the citric acid cycle (adapted from []), which is important for gaining energy from food (carbohydrates, fat, proteins), which are metabolized via oxidation of acetyl-CoA into ATP and CO2. (c) Gene regulatory networks. Shown is an abstract example of a TF that is binding to the promoter of a target gene to turn on its expression. From the genomic information of the target, a messenger RNA (mRNA) is created that gets translated into a protein. If that protein is another TF, it can turn on the expression of another target gene and so on. (d) Ecological networks. Shown is a food web with producers (plants), preys, predators and detriments. Nutrients from one organism are used to gain nutrients and energy by the next one in the cycle. (e) Disease networks. Shown is the genetic and functional overlap between several diseases. CMTD, Charcot–Marie–Tooth disease; SAP, spastic ataxia paraplegia; ALS, amyotrophic lateral sclerosis; SMA, spinal muscular atrophy; SSPS, silver spastic paraplegia syndrome; LD, lipodystrophy. (f) Psychometrics networks. Shown is an abstract example in which symptoms of two disorders (blue and green) mainly cluster by disorder, albeit with a bridge symptom (S5—salmon node) that occurs in both disorders.

Possible Homo sapiens genes, matched automatically to the figure's text: CAT, RALGDS, TF, SI
